guanidinobutyrase agmatinase, agmatine ureohydrolase, AUH, proclavaminate amidino hydrolase, proclavaminic acid amidino hydrolase, PAH; 4-guanidinobutanoate amidinohydrolase (gbuA, PA1421); also called speB2

Organism: Pseudomonas aeruginosa PAO1
Location: Cytoplasmic
General function: arginine catabolic process
Specific function: guanidinobutyrase activity, metal ion binding, hydrolase activity, acting on carbon-nitrogen (but not peptide) bonds, in linear amidines

Reactions:
4-guanidinobutanoate + H2O => urea + 4-aminobutanoate
agmatine + H2O => urea + putrescine
4-guanidinobutanoate + H 2O => urea + 4-aminobutanoate

Gene Ontology:
Function: guanidinobutyrase activity; metal ion binding; hydrolase activity, acting on carbon-nitrogen (but not peptide) bonds, in linear amidines
Process: arginine catabolic process